aminoglycoside 3'-phosphotransferase XV
KEGG ortholog K19315
Symbol: aph3-XV
EC: 2.7.1.95

[Functional classification]
KEGG Orthology (KO) > Brite Hierarchies > Protein families: signaling and cellular processes > Antimicrobial resistance genes
Enzymes > 2. Transferases > 2.7  Transferring phosphorus-containing groups > 2.7.1  Phosphotransferases with an alcohol group as acceptor > 2.7.1.95  kanamycin kinase
Antimicrobial resistance genes > Gene variants > Aminoglycoside resistance genes > O-Phosphotransferases
Antimicrobial resistance: KEGG signatures [br01600.html] > Signature KOs for antimicrobial resistance

[Cross-references]
GO: 0008910

[References]
Riccio ML et al. In70 of plasmid pAX22, a bla(VIM-1)-containing integron carrying a new aminoglycoside phosphotransferase gene cassette. Antimicrob Agents Chemother 45:1249-53 (2001) doi:10.1128/AAC.45.4.1249-1253.2001
